A compound

Properties:
  Formula: C67H107NO18
  Exact mass: 1213.7488
  Mol weight: 1214.5624
  Sequence: 0 Mae  1 Mak  2 Mad  3 Mak  4 Mad  5 Mak  6 Mak  7 Mak  8 Mak 9 Mad  10 Mak  11 Mak  12 Mak  13 Man  14 Mtk  15 Mad  16 Ete 17 Mad  18 Mak  19 Mtk  20 Mtd  21 Mad  22 Mad  23 Mad  24 Mad 25 Mae  26 Man
  Type: PK
  Organism: Actinomyces vendargensis

This compound is Lienomycin.
KEGG compound C15752

Cross-references:
  CAS: 12710-02-0
  PubChem: 47205078
  ChEBI: 80080
  NIKKAJI: J122.710F
